Relations of Homo sapiens GGT7 in HumanCyc, through Pathway Commons
The pairs below are inferred automatically from reactions and complexes. Any citations are for those, not for the pair itself.

GGT7 catalyses a step that follows the step catalysed by ESD [PMID 4436331, 18357469]; ETHE1 [PMID 18357469, 19136963, 23144459]; GSR [PMID 923580, 4448168, 18357469]; HAGH [PMID 18357469]; N6AMT1 [PMID 18357469, 21193388]; OAT [PMID 6819292, 18357469]; TRMT112 [PMID 18357469, 21193388]; TST [PMID 18357469, 25225291].